Pathway: L-histidine biosynthesis
Organism: Vibrio cholerae serotype O1 (strain ATCC 39315 / El Tor Inaba N16961)

Class: Amino-acid biosynthesis

Sub-pathway: L-histidine from 5-phospho-alpha-D-ribose 1-diphosphate
Step 1 of 9: ATP phosphoribosyltransferase, gene hisG (VC_1132), UniProt Q9KSX4, EC 2.4.2.17
  1-(5-phospho-beta-D-ribosyl)-ATP + diphosphate = 5-phospho-alpha-D-ribose 1-diphosphate + ATP [RHEA:18473]
  Cofactors: Mg(2+)
  Regulation: Feedback inhibited by histidine.
  Location: Cytoplasm
  Function: Catalyzes the condensation of ATP and 5-phosphoribose 1-diphosphate to form N'-(5'-phosphoribosyl)-ATP (PR-ATP). Has a crucial role in the pathway because the rate of histidine biosynthesis seems to be controlled primarily by regulation of HisG enzymatic activity (By similarity).
Step 2 of 9: Histidine biosynthesis bifunctional protein HisIE, gene hisI (VC_1139), UniProt Q9KSW7, EC 3.5.4.19, 3.6.1.31
  1-(5-phospho-beta-D-ribosyl)-ATP + H2O = 1-(5-phospho-beta-D-ribosyl)-5'-AMP + diphosphate + H(+) [RHEA:22828]
  1-(5-phospho-beta-D-ribosyl)-5'-AMP + H2O = 1-(5-phospho-beta-D-ribosyl)-5-[(5-phospho-beta-D-ribosylamino)methylideneamino]imidazole-4-carboxamide [RHEA:20049]
  Location: Cytoplasm
Step 3 of 9: Histidine biosynthesis bifunctional protein HisIE, gene hisI (VC_1139), UniProt Q9KSW7, EC 3.5.4.19, 3.6.1.31
  1-(5-phospho-beta-D-ribosyl)-ATP + H2O = 1-(5-phospho-beta-D-ribosyl)-5'-AMP + diphosphate + H(+) [RHEA:22828]
  1-(5-phospho-beta-D-ribosyl)-5'-AMP + H2O = 1-(5-phospho-beta-D-ribosyl)-5-[(5-phospho-beta-D-ribosylamino)methylideneamino]imidazole-4-carboxamide [RHEA:20049]
  Location: Cytoplasm
Step 4 of 9: 1-(5-phosphoribosyl)-5-[(5-phosphoribosylamino)methylideneamino] imidazole-4-carboxamide isomerase, gene hisA (VC_1137), UniProt Q9KSW9, EC 5.3.1.16
  1-(5-phospho-beta-D-ribosyl)-5-[(5-phospho-beta-D-ribosylamino)methylideneamino]imidazole-4-carboxamide = 5-[(5-phospho-1-deoxy-D-ribulos-1-ylimino)methylamino]-1-(5-phospho-beta-D-ribosyl)imidazole-4-carboxamide [RHEA:15469]
  Location: Cytoplasm
Step 5 of 9: Imidazole glycerol phosphate synthase subunit HisF, gene hisF (VC_1138), UniProt Q9KSW8, EC 4.3.2.10
  5-[(5-phospho-1-deoxy-D-ribulos-1-ylimino)methylamino]-1-(5-phospho-beta-D-ribosyl)imidazole-4-carboxamide + L-glutamine = D-erythro-1-(imidazol-4-yl)glycerol 3-phosphate + 5-amino-1-(5-phospho-beta-D-ribosyl)imidazole-4-carboxamide + L-glutamate + H(+) [RHEA:24793]
  Location: Cytoplasm
  Function: IGPS catalyzes the conversion of PRFAR and glutamine to IGP, AICAR and glutamate. The HisF subunit catalyzes the cyclization activity that produces IGP and AICAR from PRFAR using the ammonia provided by the HisH subunit (By similarity).
Step 5 of 9: Imidazole glycerol phosphate synthase subunit HisH, gene hisH (VC_1136), UniProt Q9KSX0, EC 4.3.2.10, 3.5.1.2
  5-[(5-phospho-1-deoxy-D-ribulos-1-ylimino)methylamino]-1-(5-phospho-beta-D-ribosyl)imidazole-4-carboxamide + L-glutamine = D-erythro-1-(imidazol-4-yl)glycerol 3-phosphate + 5-amino-1-(5-phospho-beta-D-ribosyl)imidazole-4-carboxamide + L-glutamate + H(+) [RHEA:24793]
  L-glutamine + H2O = L-glutamate + NH4(+) [RHEA:15889]
  Location: Cytoplasm
Step 6 of 9: Histidine biosynthesis bifunctional protein HisB, gene hisB (VC_1135), UniProt Q9KSX1, EC 3.1.3.15, 4.2.1.19
  D-erythro-1-(imidazol-4-yl)glycerol 3-phosphate = 3-(imidazol-4-yl)-2-oxopropyl phosphate + H2O [RHEA:11040]
  L-histidinol phosphate + H2O = L-histidinol + phosphate [RHEA:14465]
  Cofactors: Mg(2+), Zn(2+)
  Location: Cytoplasm
  Evidence for the pathway: by sequence model
Step 7 of 9: Histidinol-phosphate aminotransferase, gene hisC (VC_1134), UniProt Q9KSX2, EC 2.6.1.9
  L-histidinol phosphate + 2-oxoglutarate = 3-(imidazol-4-yl)-2-oxopropyl phosphate + L-glutamate [RHEA:23744]
  Cofactors: pyridoxal 5'-phosphate
  Evidence for the pathway: by sequence model
Step 8 of 9: Histidine biosynthesis bifunctional protein HisB, gene hisB (VC_1135), UniProt Q9KSX1, EC 3.1.3.15, 4.2.1.19
  D-erythro-1-(imidazol-4-yl)glycerol 3-phosphate = 3-(imidazol-4-yl)-2-oxopropyl phosphate + H2O [RHEA:11040]
  L-histidinol phosphate + H2O = L-histidinol + phosphate [RHEA:14465]
  Cofactors: Mg(2+), Zn(2+)
  Location: Cytoplasm
  Evidence for the pathway: by sequence model
Step 9 of 9: Histidinol dehydrogenase, gene hisD (VC_1133), UniProt Q9F854, EC 1.1.1.23
  L-histidinol + 2 NAD(+) + H2O = L-histidine + 2 NADH + 3 H(+) [RHEA:20641]
  Cofactors: Zn(2+)
  Function: Catalyzes the sequential NAD-dependent oxidations of L-histidinol to L-histidinaldehyde and then to L-histidine.
  Evidence for the pathway: by sequence model
